prosolanapyrone-II oxidase
EC 1.1.3.42
Class: Oxidoreductases > Acting on the CH-OH group of donors > With oxygen as acceptor
Systematic name: prosolanapyrone-II:oxygen 3'-oxidoreductase
Also called: Sol5 (ambiguous); SPS (ambiguous); solanapyrone synthase (bifunctional enzyme: prosolanapyrone II oxidase/prosolanapyrone III cycloisomerase); prosolanapyrone II oxidase

## Reaction
- prosolanapyrone II + O2 = prosolanapyrone III + H2O2

## Reactions in KEGG
- Prosolanapyrone II + Oxygen <=> Prosolanapyrone III + Hydrogen peroxide (R09807)

## Substrates
- prosolanapyrone II; O2

## Products
- prosolanapyrone III; H2O2

## Comment
- The enzyme is involved in the biosynthesis of the phytotoxin solanapyrone by some fungi. The bifunctional enzyme catalyses the oxidation of prosolanapyrone II and the subsequent Diels Alder cycloisomerization of the product prosolanapyrone III to (-)-solanapyrone A (cf. EC 5.5.1.20, prosolanapyrone III cycloisomerase).

## Orthologs
- prosolanapyrone-II oxidase / prosolanapyrone-III cycloisomerase (SOL5, K20550)

## History
- EC 1.1.3.42 created 2011

## References
- Kasahara K et al. Solanapyrone synthase, a possible Diels-Alderase and iterative type I polyketide synthase encoded in a biosynthetic gene cluster from Alternaria solani. Chembiochem 11:1245-52 (2010) PMID:20486243
- Katayama K et al. Enzymatic activity and partial purification of solanapyrone synthase: first enzyme catalyzing Diels-Alder reaction. Biochim Biophys Acta 1384:387-95 (1998) PMID:9659400
- Katayama K et al. Purification and N-terminal amino acid sequence of solanapyrone synthase, a natural Diels-Alderase from Alternaria solani. Biosci Biotechnol Biochem 72:604-7 (2008) PMID:18256508
